5-methoxy-6-methylbenzimidazolyl adenosylcobamide biosynthesis from adenosylcobinamide-GDP

Organisms with evidence: Andreesenella formicacetica
Source: MetaCyc

Identifier: PWY-7966
Pathway class: Adenosylcobamide Biosynthesis
Linked pathways: adenosylcobinamide-GDP -> adenosylcobinamide-GDP salvage from cobinamide I
Expected taxonomic range: Bacteria
Key reactions: 5-methoxy-benzimidazole C-methyltransferase

Steps:
1. β-nicotinate D-ribonucleotide + 5-methoxy-6-methylbenzimidazole => 5-methoxy-6-methylbenzimidazole ribotide phosphate + nicotinate + H+ (EC 2.4.2.21; RXN-19301)
   enzyme: nicotinate-nucleotide--5-methoxy-6-methylbenzimidazole phosphoribosyltransferase [Clostridium formicaceticum], encoded by cobT (A0A1D9FP51)
2. adenosylcobinamide-GDP + 5-methoxy-6-methylbenzimidazole ribotide phosphate => Coα-[α-(5-methoxy-6-methylbenzimidazolyl)]-Coβ-adenosylcobamide 5'-phosphate + GMP + H+ (EC 2.7.8.26; RXN-19305)
   enzyme: adenosylcobinamide-GDP 5-methoxy-6-methylbenzimidazole ribotide phosphate transferase [Clostridium formicaceticum], encoded by cobS (A0A1D9FLS6)
3. Coα-[α-(5-methoxy-6-methylbenzimidazolyl)]-Coβ-adenosylcobamide 5'-phosphate + H2O => Coα-[α-(5-methoxy-6-methyl-benzimidazolyl)]-Coβ-adenosylcobamide + phosphate (EC 3.1.3.73; RXN-19322)
   no enzyme is linked to this step in the database

Genes (2): cobT, cobS
